Pathway: thiamine diphosphate biosynthesis
Organism: Pseudomonas aeruginosa (strain LESB58)

Class: Cofactor biosynthesis

Member: Phosphomethylpyrimidine synthase, gene thiC (PLES_53591), UniProt B7V362, EC 4.1.99.17
  5-amino-1-(5-phospho-beta-D-ribosyl)imidazole + S-adenosyl-L-methionine = 4-amino-2-methyl-5-(phosphooxymethyl)pyrimidine + CO + 5'-deoxyadenosine + formate + L-methionine + 3 H(+) [RHEA:24840]
  Cofactors: [4Fe-4S] cluster
  Function: Catalyzes the synthesis of the hydroxymethylpyrimidine phosphate (HMP-P) moiety of thiamine from aminoimidazole ribotide (AIR) in a radical S-adenosyl-L-methionine (SAM)-dependent reaction.
  Evidence for the pathway: by sequence model
Member: Thiazole synthase, gene thiG (PLES_03781), UniProt B7V3W7, EC 2.8.1.10
  [ThiS sulfur-carrier protein]-C-terminal-Gly-aminoethanethioate + 2-iminoacetate + 1-deoxy-D-xylulose 5-phosphate = [ThiS sulfur-carrier protein]-C-terminal Gly-Gly + 2-[(2R,5Z)-2-carboxy-4-methylthiazol-5(2H)-ylidene]ethyl phosphate + 2 H2O + H(+) [RHEA:26297]
  Location: Cytoplasm
  Function: Catalyzes the rearrangement of 1-deoxy-D-xylulose 5-phosphate (DXP) to produce the thiazole phosphate moiety of thiamine. Sulfur is provided by the thiocarboxylate moiety of the carrier protein ThiS. In vitro, sulfur can be provided by H(2)S.
  Evidence for the pathway: by sequence model
Member: tRNA sulfurtransferase, gene thiI (PLES_55081), UniProt B7V3L1, EC 2.8.1.4
  [ThiI sulfur-carrier protein]-S-sulfanyl-L-cysteine + a uridine in tRNA + 2 reduced [2Fe-2S]-[ferredoxin] + ATP + H(+) = [ThiI sulfur-carrier protein]-L-cysteine + a 4-thiouridine in tRNA + 2 oxidized [2Fe-2S]-[ferredoxin] + AMP + diphosphate [RHEA:24176]
  [ThiS sulfur-carrier protein]-C-terminal Gly-Gly-AMP + S-sulfanyl-L-cysteinyl-[cysteine desulfurase] + AH2 = [ThiS sulfur-carrier protein]-C-terminal-Gly-aminoethanethioate + L-cysteinyl-[cysteine desulfurase] + A + AMP + 2 H(+) [RHEA:43340]
  Location: Cytoplasm
  Function: Catalyzes the ATP-dependent transfer of a sulfur to tRNA to produce 4-thiouridine in position 8 of tRNAs, which functions as a near-UV photosensor. Also catalyzes the transfer of sulfur to the sulfur carrier protein ThiS, forming ThiS-thiocarboxylate. This is a step in the synthesis of thiazole, in the thiamine biosynthesis pathway. The sulfur is donated as persulfide by IscS.
  Evidence for the pathway: by sequence model

Sub-pathway: thiamine phosphate from 4-amino-2-methyl-5-diphosphomethylpyrimidine and 4-methyl-5-(2-phosphoethyl)-thiazole
Step 1 of 1: Thiamine-phosphate synthase, gene thiE (PLES_09991), UniProt B7V9E0, EC 2.5.1.3
  2-[(2R,5Z)-2-carboxy-4-methylthiazol-5(2H)-ylidene]ethyl phosphate + 4-amino-2-methyl-5-(diphosphooxymethyl)pyrimidine + 2 H(+) = thiamine phosphate + CO2 + diphosphate [RHEA:47844]
  2-(2-carboxy-4-methylthiazol-5-yl)ethyl phosphate + 4-amino-2-methyl-5-(diphosphooxymethyl)pyrimidine + 2 H(+) = thiamine phosphate + CO2 + diphosphate [RHEA:47848]
  4-methyl-5-(2-phosphooxyethyl)-thiazole + 4-amino-2-methyl-5-(diphosphooxymethyl)pyrimidine + H(+) = thiamine phosphate + diphosphate [RHEA:22328]
  Cofactors: Mg(2+)
  Evidence for the pathway: by sequence model
